lipoprotein LprA
KEGG ortholog K14955
Symbol: lprA

## Pathways
- Tuberculosis (map05152)

## Genes in model organisms
- Mycobacterium tuberculosis H37Rv: lprA

## References
- Jo EK et al. Intracellular signalling cascades regulating innate immune responses to Mycobacteria: branching out from Toll-like receptors. Cell Microbiol 9:1087-98 (2007) PMID:17359235
- Pecora ND et al. Mycobacterium tuberculosis LprA is a lipoprotein agonist of TLR2 that regulates innate immunity and APC function. J Immunol 177:422-9 (2006) PMID:16785538
